Regulator: BAG1 (BAG cochaperone 1)
Species: Homo sapiens
Database: CollecTRI2
Regulator class: candidate transcription cofactor
Content: signed links from curated resources and from text mining of abstracts (ExTRI2); counts in brackets are statements of an increase or a decrease

Activated targets (7):
- RAF1 (Raf-1 proto-oncogene, serine/threonine kinase): ExTRI2; PMID 18757464
- HSPA8 (heat shock protein family A (Hsp70) member 8): ExTRI2; PMID 14655755
- HSPA1B (heat shock protein family A (Hsp70) member 1B): ExTRI2 (2 up, 0 down); PMID 14655755, 15831476, 18562287
- BCL2 (BCL2 apoptosis regulator): ExTRI2 (2 up, 0 down); PMID 26846101, 15916487, 25962180
- CTNNB1 (catenin beta 1): ExTRI2; PMID 26846101
- PTGS2 (prostaglandin-endoperoxide synthase 2): ExTRI2; PMID 21963853
- MAP1LC3A (microtubule associated protein 1 light chain 3 alpha): ExTRI2 (2 up, 0 down); PMID 18793351

Repressed targets (6):
- EGFR (epidermal growth factor receptor): ExTRI2 (0 up, 2 down); PMID 21963853
- HTT (huntingtin): ExTRI2 (0 up, 2 down); PMID 18400759, 6259099, 19712056
- IFNG (interferon gamma): ExTRI2; PMID 12215270
- IL2 (interleukin 2): ExTRI2; PMID 12215270
- NR3C1 (nuclear receptor subfamily 3 group C member 1): ExTRI2 (1 up, 2 down); PMID 9603979, 15872096, 33025573
- TGFB1 (transforming growth factor beta 1): ExTRI2 (0 up, 6 down); PMID 23108401

Targets with no sign in the literature, given a positive sign by the database's default rules (3):
- BAX (BCL2 associated X, apoptosis regulator): ExTRI2; PMID 25962180
- FKBP5 (FKBP prolyl isomerase 5): ExTRI2; PMID 18562287
- BRS3 (bombesin receptor subtype 3): ExTRI2; PMID 21878513
